TMEM158 (Homo sapiens): relations recorded in Comparative Toxicogenomics Database
This database curates links between chemicals and genes. Its gene-to-gene pairs are inferred by rule, often only because both genes are linked to the same chemical, so the cited papers may not show a direct effect.

TMEM158 has its expression controlled by ESR2 [PMID 19059307]; INS [PMID 28628672]; NOG [PMID 27188386]; PPARA [PMID 19710929].
TMEM158 is affected by 17beta-estradiol [PMID 17404688, 20660070, 31614463]; 2,2',4,4',5,5'-hexachlorobiphenyl [PMID 23146750]; 2,2',4,4'-Tetrabromodiphenyl ether [PMID 23146750]; 2-methylcholine [PMID 21179406]; 2-palmitoylglycerol [PMID 37199045]; 3-isobutyl-1-methyl-7H-xanthine [PMID 28628672]; Arsenic [PMID 32525701]; Arsenic Trioxide [PMID 15761015]; BKM120 [PMID 36139627]; N-nitrosodiethylamine [PMID 21527772]; Resveratrol [PMID 23557933]; aflatoxin B1 [PMID 27153756]; aldehyde [PMID 25014914]; all-trans-retinoic acid [PMID 21934132]; aristolochic acid A [PMID 33212167]; atrazine [PMID 22378314]; benzene-1,2,4-triol [PMID 17572062]; benzo[a]pyrene [PMID 20064835, 20106945]; butanal [PMID 26079696]; calcitriol [PMID 16002434]; cobalt dichloride [PMID 19320972]; crocidolite asbestos [PMID 18687144]; cyclosporin A [PMID 20106945, 27989131]; dexamethasone [PMID 28628672]; diallyl trisulfide [PMID 34995734].
TMEM158 is affected by dimethylarsinous acid [PMID 23487506]; dorsomorphin [PMID 27188386]; doxorubicin [PMID 29803840, 30031762]; ethanol [PMID 29432896]; formaldehyde [PMID 28937961]; hydrogen peroxide [PMID 21179406]; indometacin [PMID 28628672]; lead diacetate [PMID 22839698]; malathion [PMID 37047231]; medroxyprogesterone acetate [PMID 20843944]; methylarsonous acid [PMID 23487506]; methylmercury chloride [PMID 23179753]; nickel dichloride [PMID 21455298]; paracetamol [PMID 29067470, 33387578]; pentanal [PMID 26079696]; phenylmercury acetate [PMID 26272509, 27188386]; pirinixic acid [PMID 19710929]; piroxicam [PMID 21858171]; poly(ethylene glycol) [PMID 24888373]; progesterone [PMID 17404688, 20660070]; propanal [PMID 26079696]; raloxifene hydrochloride [PMID 14699072, 19059307]; silicon dioxide [PMID 23806026, 25895662]; sotorasib [PMID 36139627]; sunitinib [PMID 31533062].
TMEM158 is affected by tamoxifen [PMID 14699072, 19059307]; temozolomide [PMID 31758290]; tert-butyl hydroperoxide [PMID 15336504]; thapsigargin [PMID 22378314]; trametinib [PMID 36139627]; trichostatin A [PMID 24935251, 26272509, 27188386]; tunicamycin [PMID 22378314]; urethane [PMID 28818685]; valproic acid [PMID 17963808, 23179753, 25979313, 27188386, 28001369].